Organism: Homo sapiens

Regulation collected from pathway and interaction resources:
E2F4 (Transcription factor E2F4) regulates transcription of [this gene product] [HTRIdb; PMID 17531812]

Intercellular roles and location: ecm, intracellular, secreted

Target: ACP7
Identifier: Q6ZNF0
Protein name: Acid phosphatase type 7